# C8x-C8y:*-C1y:C8x+C8y-C8x+C8y; N1a-N1y:*+*-C1a+C1y:C1b-C1x; O1a-O2a:*-C1a:C8y-C8y
KEGG reaction class RC02206 (atom-type changes at the reaction centre, the different atoms and the matched atoms)

## Substrate-product pairs
- Dopamine / (S)-Autumnaline

## Reactions
- Dopamine + 4-Hydroxydihydrocinnamaldehyde <=> (S)-Autumnaline (R08447)

## Pathways
- Biosynthesis of secondary metabolites (rn01110)
